Organism: Homo sapiens

Regulation collected from pathway and interaction resources:
1. ANAPC11 (Anaphase-promoting complex subunit 11) activates [this gene product] [BioGRID, HINT, HPRD, Wang; PMID 25959309, 31942069, 11739784, 11804586, 16413484, 16455800, 17227951, 17360335, 18662541, 18722180, 19826003, 20080579, 20733055, 21700221, 21874044, 21937719, 22193957, 22205987, 22529100, 22580460, 23007648, 23078409, 23288039, 23670162, 23707760, 23708001, 23708605, 23791783, 23972993, 25043029, 25161877, 25246557, 25306923, 25490258, 25825779, 25859049, 26083744, 26329581, 27114510, 27120157, 27259151, 27509861, 27522463, 27601667, 29432156, 29517484, 29549242, 29875408, 29973362, 31350353, 31455778, 32076268, 32152539, 32307883, 32393902, 33306668, 34942047, 34942119, 35634770, 35952650, 36001690, 36520528, 37735619]
2. ANAPC2 (Anaphase-promoting complex subunit 2) activates [this gene product] [HINT, HPRD, Lit-BM-17, SPIKE, Wang; PMID 11739784, 18722180, 25825779, 26083744, 27259151, 27522463, 16189514]
3. CDC20 (Cell division cycle protein 20 homolog) activates [this gene product] [HINT, Wang; PMID 19820702, 29735662, 32152539, 34382737]
4. FZR1 (Fizzy-related protein homolog) activates [this gene product] [HINT, Wang; PMID 18485873, 19822757, 21700221]
5. ANAPC1 (Anaphase-promoting complex subunit 1) activates [this gene product] [HINT, Wang; PMID 27259151, 27522463]
6. MYC (Myc proto-oncogene protein) activates [this gene product] [SPIKE; PMID 17093053]
7. RPS27A+UBA1 complex activates [this gene product] [SIGNOR; PMID 34199813]
8. RPS27A+UBA6 complex activates [this gene product] [SIGNOR; PMID 34199813]
9. UBA1+UBA52 complex activates [this gene product] [SIGNOR; PMID 34199813]
10. UBA1+UBB complex activates [this gene product] [SIGNOR; PMID 34199813]
11. UBA1+UBC complex activates [this gene product] [SIGNOR; PMID 34199813]
12. UBA52+UBA6 complex activates [this gene product] [SIGNOR; PMID 34199813]
13. UBA6+UBB complex activates [this gene product] [SIGNOR; PMID 34199813]
14. UBA6+UBC complex activates [this gene product] [SIGNOR; PMID 34199813]
15. Signalling regulators without a cited paper, each activates [this gene product]: ADRM1, ANAPC4, ANAPC5, ANAPC7, CCNB1, CDC14B, CDC16, CDC23, CDC26, CDC27, CDK1, HSPB1, IDE, PAAF1, PLK1, POMP, PSMA1, PSMA2, PSMA3, PSMA4, PSMA5, PSMA6, PSMA7, PSMA8, PSMB1, PSMB10, PSMB11, PSMB2, PSMB3, PSMB4, PSMB5, PSMB6, PSMB7, PSMB8, PSMB9, PSMC1, PSMC2, PSMC3, PSMC4, PSMC5, PSMC6, PSMD1, PSMD10, PSMD11, PSMD12, PSMD13, PSMD14, PSMD2, PSMD3, PSMD4, PSMD5, PSMD6, PSMD7, PSMD8, PSMD9, PSME1, PSME2, PSME3, PSME4, PSMF1, RAD23B, SEM1, SLC10A2, TRIP12, UBE2D1, UBE2E1, UBE3A, UBE3C, UBQLN1, UBR1, UBXN1, UCHL5 [Wang]
16. AR (Androgen receptor) induces transcription of [this gene product] [ExTRI, SIGNOR; PMID 19632176, 21593191]
17. MYC (Myc proto-oncogene protein) induces transcription of [this gene product] [DoRothEA-A, HTRI, HTRIdb, RegNetwork, TFactS, TRED, TRRUST, DoRothEA confidence A; PMID 12747840, 22170434]
18. E2F4 (Transcription factor E2F4) induces transcription of [this gene product] [DoRothEA-A, ENCODE-proximal, HTRI, HTRIdb, PAZAR, DoRothEA confidence A; PMID 17671431]
19. FOXA1 (Hepatocyte nuclear factor 3-alpha) induces transcription of [this gene product] [ExTRI, NTNU.Curated; PMID 19632176]
20. MED1 (Mediator of RNA polymerase II transcription subunit 1) induces transcription of [this gene product] [TRRUST; PMID 21556051]
21. hsa-miR-17-5p targets the mRNA of [this gene product] [miRTarBase; PMID 25760688]
22. hsa-miR-20;hsa-miR-20a targets the mRNA of [this gene product] [miRTarBase; PMID 25760688]
23. hsa-miR-381 targets the mRNA of [this gene product] [miRTarBase; PMID 31646760]
24. hsa-miR-4429 targets the mRNA of [this gene product] [miRTarBase; PMID 35866591]
25. Binding partners, no direction known: ENO2 [HPRD, SPIKE; PMID 16169070]; UBC [DIP, HINT; PMID 18264111, 19475398, 20007692, 21965653, 34642328]; [this gene product] [HINT, HPRD; PMID 11927573, 16413484, 18485873, 18722180, 19475398, 20061386]

Intercellular roles and location: intracellular
SIGNOR pathways: Prostate Cancer

Target: UBE2C
Identifier: O00762
Protein name: Ubiquitin-conjugating enzyme E2 C